Skeletal muscle–adipose creatine axis
The skeletal muscle–adipose creatine metabolic axis: A novel paradigm for lipid metabolism reprogramming and obesity management. Yuhui Su, et al. Exp Physiol. 2026 Apr;111(4). PMC13140267, F1

The skeletal muscle–adipose creatine axis. Exercise activates the AMP‐activated protein kinase (AMPK)/peroxisome proliferator‐activated receptor γ coactivator 1‐α (PGC‐1α) pathway in skeletal muscle (Lira et al., 2010), upregulating CRT activity and optimizing Cr/PCr shuttle kinetics, thereby potentiating endogenous creatine synthesis and glucose/lipid metabolic efficiency. In addition, exercise‐induced sympathetic activation or myokine secretion modulates futile creatine cycling in adipose tissue, activating non‐UCP1‐dependent thermogenesis. Crucially, key regulators such as AMPK and PGC‐1α coordinate CRT expression and mitochondrial creatine metabolism, thereby coupling muscle energy flux with adipose plasticity (Brown et al., 2014; Darrabie et al., 2011; Jager et al., 2007b). BAT, brown adipose tissue; CKB, creatine kinase B; CRT, creatine transporter; FFA, free fatty acids; GAMT, glycine amidinotransferase; UCP1, uncoupling protein 1

Candidate Homo sapiens genes, from OCR of the figure and alias matching: CKB, GAMT, UCP1
